Ligand: Dag1
Organism: Rattus norvegicus

Receptors in cell-cell communication lists:
- Celsr3 (Cadherin EGF LAG seven-pass G-type receptor 3): listed by ConnectomeDB2025; inferred from the human pair; PMID 30758284
- Nrxn1 (Neurexin-1): listed by ConnectomeDB2025; PMID 25157101
- Nrxn2 (Neurexin-2): listed by ConnectomeDB2025; PMID 11470830
- Nrxn3 (Neurexin-3): listed by ConnectomeDB2025; inferred from the human pair; PMID 36997523